Class: protein

Members:
DNA gyrase subunit A
DNA gyrase subunit B
DNA gyrase, subunit DNA gyrase subunit A|DNA gyrase subunit B
DNA topoisomerase 4 subunit A
DNA topoisomerase 4 subunit B
DNA topoisomerase 4, subunit DNA topoisomerase 4 subunit A|DNA topoisomerase 4 subunit B
polyketide synthase Pks13

Target family: Bacterial protein targets